Isopentenyl diphosphate biosynthesis via DXP pathway in Leptospira borgpetersenii serovar Hardjo-bovis (strain L550)

Class: Isoprenoid biosynthesis

Sub-pathway: isopentenyl diphosphate from 1-deoxy-D-xylulose 5-phosphate
Step 1 of 6: 1-deoxy-D-xylulose 5-phosphate reductoisomerase, gene dxr (LBL_0925), UniProt Q053M9, EC 1.1.1.267
  1-deoxy-D-xylulose 5-phosphate + NADPH + H(+) => 2-C-methyl-D-erythritol 4-phosphate + NADP(+) [RHEA:13717]
  Cofactors: Mg(2+), Mn(2+)
  Evidence for the pathway: by sequence model
Step 2 of 6: 2-C-methyl-D-erythritol 4-phosphate cytidylyltransferase, gene ispD (LBL_2796), UniProt Q04XR1, EC 2.7.7.60
  2-C-methyl-D-erythritol 4-phosphate + CTP + H(+) = 4-CDP-2-C-methyl-D-erythritol + diphosphate [RHEA:13429]
  Evidence for the pathway: by sequence model
Step 4 of 6: 2-C-methyl-D-erythritol 2,4-cyclodiphosphate synthase, gene ispF (LBL_2753), UniProt Q04XV1, EC 4.6.1.12
  4-CDP-2-C-methyl-D-erythritol 2-phosphate = 2-C-methyl-D-erythritol 2,4-cyclic diphosphate + CMP [RHEA:23864]
  Cofactors: a divalent metal cation
  Evidence for the pathway: by sequence model
Step 5 of 6: 4-hydroxy-3-methylbut-2-en-1-yl diphosphate synthase (flavodoxin), gene ispG (LBL_2341), UniProt Q04YW2, EC 1.17.7.3
  (2E)-4-hydroxy-3-methylbut-2-enyl diphosphate + oxidized [flavodoxin] + H2O + 2 H(+) = 2-C-methyl-D-erythritol 2,4-cyclic diphosphate + reduced [flavodoxin] [RHEA:43604]
  Cofactors: [4Fe-4S] cluster
  Function: Converts 2C-methyl-D-erythritol 2,4-cyclodiphosphate (ME-2,4cPP) into 1-hydroxy-2-methyl-2-(E)-butenyl 4-diphosphate.
  Evidence for the pathway: by sequence model
